Curated chemical-gene interactions, Comparative Toxicogenomics Database
Organism: Homo sapiens

The compound results in decreased expression of protein:
- MET (PMID 31838052)

Interactions in context:
- the compound binds to and results in decreased activity of DYRK1A protein (PMID 31838052)

Effects on cell and tissue processes:
- the compound results in increased apoptotic process, in Pancreas, Cell Line, Tumor (PMID 31838052)
- the compound results in decreased cell population proliferation, in Pancreas, Cell Line, Tumor (PMID 31838052)
- the compound results in decreased cellular metabolic process, in Pancreas, Cell Line, Tumor (PMID 31838052)
- the compound results in decreased wound healing, spreading of cells, in Pancreas, Cell Line, Tumor (PMID 31838052)

Compound: licocoumarone (MeSH C000617177)
